Inositol
Cyprinus carpio 'jian', Comparative Toxicogenomics Database, MeSH D007294

Inositol results in increased activity of protein:
- GSR (PMID 25562835)

Inositol results in increased expression of mRNA:
- SOD2 (PMID 25562835)

Interactions in context:
- Inositol inhibits the reaction [Copper results in decreased activity of AHR protein] (PMID 25087001)
- Inositol inhibits the reaction [Copper results in increased activity of CASP3 protein] (PMID 25562835)
- [Inositol co-treated with Copper] results in increased expression of CAT mRNA (PMID 25087001)
- Inositol inhibits the reaction [Copper results in decreased activity of CAT protein] (PMID 25562835)
- Inositol inhibits the reaction [Copper results in decreased expression of GPX1A mRNA] (PMID 25562835)
- Inositol inhibits the reaction [Copper results in decreased expression of GPX1B mRNA] (PMID 25562835)
- Inositol inhibits the reaction [Copper results in increased expression of KEAP1A mRNA] (PMID 25562835)
- [Inositol co-treated with Copper] results in decreased expression of KEAP1B mRNA (PMID 25087001)
- [Inositol co-treated with Copper] results in increased expression of MTOR mRNA (PMID 25087001)
- Inositol inhibits the reaction [Copper affects the localization of and results in decreased activity of NFE2L2 protein] (PMID 25562835)
- Inositol promotes the reaction [Copper results in increased expression of PRKCD mRNA] (PMID 25087001)
- Inositol inhibits the reaction [Copper results in decreased activity of SOD1 protein] (PMID 25087001)
- Inositol inhibits the reaction [Copper results in decreased expression of SOD1 mRNA] (PMID 25562835)
- Inositol inhibits the reaction [Copper results in decreased expression of SOD1 protein] (PMID 25562835)
- [Inositol co-treated with Copper] results in decreased expression of SOD2 mRNA (PMID 25087001)

Effects on cell and tissue processes:
- Inositol inhibits the reaction [Copper results in increased lipid oxidation], in Brain (PMID 25087001)
- Inositol inhibits the reaction [Copper results in increased lipid oxidation], in Muscle, Skeletal (PMID 25562835)
- Inositol inhibits the reaction [Copper results in increased positive regulation of apoptotic DNA fragmentation], in Muscle, Skeletal (PMID 25562835)
- [Inositol co-treated with Copper] results in decreased positive regulation of glutathione peroxidase activity, in Brain (PMID 25087001)
- Inositol inhibits the reaction [Copper results in decreased positive regulation of glutathione peroxidase activity], in Muscle, Skeletal (PMID 25562835)
- Inositol inhibits the reaction [Copper results in decreased positive regulation of glutathione peroxidase activity], in Serum (PMID 25562835)
- Inositol inhibits the reaction [Copper results in increased positive regulation of glutathione peroxidase activity], in Brain (PMID 25087001)
- Inositol inhibits the reaction [Copper results in increased positive regulation of reactive oxygen species biosynthetic process], in Brain (PMID 25087001)
- Inositol inhibits the reaction [Copper results in increased positive regulation of reactive oxygen species biosynthetic process], in Muscle, Skeletal (PMID 25562835)
- Inositol inhibits the reaction [Copper results in decreased positive regulation of superoxide dismutase activity], in Brain (PMID 25087001)
- Inositol inhibits the reaction [Copper results in decreased positive regulation of superoxide dismutase activity], in Muscle, Skeletal (PMID 25562835)
- Inositol inhibits the reaction [Copper results in decreased positive regulation of superoxide dismutase activity], in Serum (PMID 25562835)
- Inositol inhibits the reaction [Copper results in increased protein oxidation], in Brain (PMID 25087001)
- Inositol inhibits the reaction [Copper results in increased protein oxidation], in Muscle, Skeletal (PMID 25562835)
